1-Aminocyclopropane-1-carboxylate: biotransformation pathway (enviPath, EAWAG-BBD)

1-Aminocyclopropane-1-carboxylate (ACP) is a natural product found in plant tissues. It is a key intermediate in the biosynthesis of ethylene, a fruit-ripening hormone in plants. Overripening of fruits may cause economic implications. Control of ethylene biosynthesis may delay this. It has been found that several microorganisms such as the bacterium Pseudomonas sp. ACP and the yeast Williopsis saturnus contain ACP deaminase and degrade ACP to 2-oxobutanoate and ammonia ([http://www.ncbi.nlm.nih.gov/pubmed/7326243|Walsh et al., 1981]). This may be a way to reduce ethylene synthesis and delay fruit ripening.